HULC (Homo sapiens): relations recorded in Comparative Toxicogenomics Database

HULC is affected by cantharidin [PMID 31945315]; ethanol [PMID 31059573]; fipronil [PMID 28991164]; metformin [PMID 26317792]; paracetamol [PMID 29067470]; perfluorononanoic acid [PMID 32588087]; perfluorooctane-1-sulfonic acid [PMID 27153767]; perfluorooctanoic acid [PMID 32588087]; sodium arsenite [PMID 29301061].